Notch signaling pathway
Notch signaling in the tumor microenvironment: recent advances and targeted therapeutics. Di Chen, et al. Mol Cancer. 2026;25(NA). PMC12952144, F1

Overview of the Notch signaling pathway. A The receptors of the Notch signaling pathway are Notch1, Notch2, Notch3, and Notch4. B The ligands of the Notch signaling pathway are DLL1, DLL3, DLL4, JAG1, and JAG2. C The classical and non-classical activation pathways of the Notch signaling

Candidate Homo sapiens genes, from OCR of the figure and alias matching: NOTCH1, JAG1, JAG2, ADAM17, ADAM10, DLL1, DLL3, DLL4
